ADGRE
Organism: Homo sapiens
Source: GPCRdb, subfamily

Members (5):
ADGRE1, ADGRE2, ADGRE3, ADGRE4P, ADGRE5